CASTOR1: pathway-derived functional interactions
Reactome functional interaction network. Organism: Homo sapiens.

- CASTOR1 acts on [activation] ATP6V0B, ATP6V0C, ATP6V0D1, ATP6V0D2, ATP6V0E1, ATP6V0E2, ATP6V1A, ATP6V1B1, ATP6V1B2, ATP6V1C1, ATP6V1C2, ATP6V1D, ATP6V1E1, ATP6V1E2, ATP6V1F, ATP6V1G1, ATP6V1G2, ATP6V1G3, ATP6V1H, LAMTOR1, LAMTOR2, LAMTOR3, LAMTOR4, LAMTOR5, MLST8, MTOR, RHEB, RPTOR, RRAGA, RRAGB, RRAGC, RRAGD, TCIRG1.
- CASTOR1 is functionally linked, without direction, to [same complex, same reaction] CASTOR2.
- CASTOR1 is functionally linked, without direction, to [same reaction] SAMTOR, SESN1, SESN2.
- CASTOR1 is inhibited by (-) [inhibition, same complex] DEPDC5, ITFG2, KICS2, KPTN, MIOS, NPRL2, NPRL3, SEC13, SEH1L, SZT2, WDR24, WDR59.